alpha DNA polymerase:primase complex
Organism: Saccharomyces cerevisiae S288C
Source: CYC2008 curated catalogue

Subunits:
POL1
POL12
PRI1
PRI2

Method: Co-purification
References: PMID 3888995